Reaction: acyl-CoA:oxygen 2-oxidoreductase
KEGG reaction R00388

## Equation
Acyl-CoA + Oxygen <=> trans-2,3-Dehydroacyl-CoA + Hydrogen peroxide

## Compounds
  Oxygen (C00007, O2)
  Hydrogen peroxide (C00027, H2O2)
  Acyl-CoA (C00040, C22H35N7O17P3SR)
  trans-2,3-Dehydroacyl-CoA (C00658, C24H37N7O17P3SR)

## Substrate-product pairs
  Oxygen / Hydrogen peroxide (RC02755)

## Enzymes
  acyl-CoA oxidase (EC 1.3.3.6)

## Comment
  general reaction

## Cross-references
  RHEA: 38962
